AFF3 (Homo sapiens): relations recorded in Comparative Toxicogenomics Database
This database curates links between chemicals and genes. Its gene-to-gene pairs are inferred by rule, often only because both genes are linked to the same chemical, so the cited papers may not show a direct effect.

AFF3 has its expression controlled by NOG [PMID 27188386]; PIK3CA [PMID 20453058].
AFF3 is affected by 17beta-estradiol [PMID 36828454]; 17beta-hydroxy-5alpha-androstan-3-one [PMID 29581250]; 5-aza-2'-deoxycytidine [PMID 21095227]; Aflatoxin B2 alpha [PMID 30157460]; CGP 52608 [PMID 28238834]; Delta(9)-tetrahydrocannabinol [PMID 29691375]; FR900359 [PMID 37730182]; Heliotrine [PMID 26100227]; N(alpha)-methyl-L-tryptophan [PMID 31054353]; N-Nitrosopyrrolidine [PMID 32234424]; O-methyleugenol [PMID 32234424]; Senkirkine [PMID 26100227]; aflatoxin B1 [PMID 27153756, 28458013, 30157460]; all-trans-retinoic acid [PMID 21934132, 33167477]; aristolochic acid A [PMID 33212167]; benzo[a]pyrene [PMID 27901495, 30157460, 30453624, 32234424]; benzo[e]pyrene [PMID 30157460]; bisphenol A [PMID 29275510, 31601247, 36828454]; caffeine [PMID 35688186]; calcitriol [PMID 16002434, 21592394, 26485663]; diethylstilbestrol [PMID 19371625]; dioxygen [PMID 26516004]; dorsomorphin [PMID 27188386]; doxorubicin [PMID 29803840]; enzalutamide [PMID 29581250].
AFF3 is affected by formaldehyde [PMID 27905399]; fulvestrant [PMID 31601247]; geldanamycin [PMID 26705709]; methapyrilene [PMID 30157460]; nickel sulfate [PMID 22714537]; phenylmercury acetate [PMID 27188386]; potassium chromate [PMID 22714537]; pyrrolizidine alkaloid [PMID 26100227]; senecionine [PMID 26100227]; sodium arsenite [PMID 28589171, 29301061, 37682722]; sunitinib [PMID 31533062]; temozolomide [PMID 31758290]; testosterone [PMID 21592394]; trichostatin A [PMID 24935251]; valproic acid [PMID 23179753, 24383497, 24935251, 26272509, 27188386, 28001369]; zearalenone [PMID 36828454].
AFF3 is in a complex with RORA.